neurosecretory protein VGF
KEGG ortholog K25695
Symbol: VGF

Pathways:
Neuroactive ligand-receptor interaction (map04080)

Genes in model organisms:
Homo sapiens (human): VGF
Mus musculus (house mouse): Vgf
Rattus norvegicus (rat): Vgf
